ciliated left-right organizer metallopeptidase
KEGG ortholog K28136
Symbol: CIROP, LMLN2
EC: 3.4.24.-

## Genes in model organisms
- Homo sapiens (human): CIROP
- Mus musculus (house mouse): Cirop
